aceclofenac
Homo sapiens, Comparative Toxicogenomics Database, MeSH C056498

Aceclofenac results in increased expression of protein:
- GDF15 (PMID 15555568)

Aceclofenac results in decreased expression of protein:
- SELL (PMID 12147693)
